Volcano plot depiction of significantly altered pathways due to CERS5/6 KD in HCMs with representative labeling
Selective Knockdown of Ceramide Synthases Reveals Opposite Roles of Different Ceramide Species in Cardiac Homeostasis. Alexandra M. Wiley, et al. Metabolites. 2025 Sep;15(9). PMC12472135, F7

Volcano plot depiction of significantly altered pathways due to CERS5/6 KD in HCMs with representative labeling. Many of the observed pathway changes are important for cellular homeostasis and heart function. ECM—extracellular matrix, ER—endoplasmic reticulum, AA—amino acid, TCA—tricarboxylic acid. A complete list of altered gene sets can be found in Supplemental Table S2
